Pathway figure: Neuropsychiatric lupus: new mechanistic insights and future treatment directions
Paper: Neuropsychiatric lupus: new mechanistic insights and future treatment directions. Noa Schwartz, et al. Nat Rev Rheumatol. ;15(3):137-152. PMC8023338, Fig. 1 |
Automatic matches of the figure's words to Homo sapiens gene names (unchecked): NLRP5, AQP4, CXCL8, RICTOR

Caption: Damage to the blood–brain barrier (BBB) might enable neuropathic antibodies in the serum of patients with systemic lupus erythematosus to enter the central nervous system (CNS); however, several other interfaces could also serve as sites of leukocyte and pathogenic antibody transfer into the CNS. a | The arachnoid epithelium serves as the meningeal barrier between the cerebrospinal fluid (CSF) in the subarachnoid space and the blood in cerebral veins. Meningitis (both aseptic and infectious) can cause inflammation in the subarachnoid space, potentially leading to a breach of this barrier that enables circulating pathogenic antibodies, leukocytes and pro-inflammatory cytokines to enter into the CSF. b | The glymphatic pathway is a perivascular pseudolymphatic system that provides a conduit for interstitial fluid in the brain parenchyma. Brain antigens (such as microtubule-associated protein 2) might be recognized by indwelling antigen-presenting cells in the perivascular space, which can migrate to the cervical lymph nodes and initiate an adaptive response. c | Breach of the BBB has been observed under several circumstances, including infection (simulated by lipopolysaccharide administration), stress (simulated by adrenaline infusion), the mechanical and inflammatory sequelae of vascular occlusion and antibody-mediated endothelial cell activation. d | The fenestrated capillary plexus within the choroid plexus enables ready access of antibodies and leukocytes to the choroidal plexus stroma (a previously characterized site of immunosurveillance) and potentially into the CSF. AQP4, aquaporin 4.
